2-Deoxy-D-glucose (cpd00455) in ModelSEED biochemistry

formula C6H12O5, charge 0, mass 164.0; SMILES OC[C@H]1OC(O)C[C@@H](O)[C@@H]1O; InChIKey PMMURAAUARKVCB-CERMHHMHSA-N

Synonyms: 2-Deoxy-D-arabino-hexose; 2-deoxy-D-arabino-hexopyranose; 2-deoxy-D-mannopyranose; 2-deoxyglucopyranose; 2-deoxyglucose; 2-deoxymannopyranose; D-arabino-2-Deoxyhexose

KEGG C00586; MetaCyc 2-DEOXY-D-GLUCOSE; ChEBI 84755; BiGG 2dglc

Formed in:
- H2O + 2-Deoxy-D-glucose 6-phosphate => Phosphate + 2-Deoxy-D-glucose (rxn01883, EC 3.1.3.68)
- H2O + 2-Deoxy-alpha-D-glucoside <=> Alcohol + 2-Deoxy-D-glucose (rxn06184, EC 3.2.1.112)
- H2O + 2-Deoxy-alpha-D-glucoside <=> 2-Deoxy-D-glucose + Alcohols (rxn17385, EC 3.2.1.112)
Consumed in:
- H+ [inside] + 2-Deoxy-D-glucose [outside] + PTSH-PHOSPHORYLATED [inside] <=> 2-Deoxy-D-glucose 6-phosphate [inside] + Protein-Histidines [inside] (rxn41325, EC 2.7.1.199)
- O2 + 2-Deoxy-D-glucose => H2O2 + 2-deoxy-D-glucono-1,5-lactone (rxn41535, EC 1.1.3.-)
- ATP + 2-Deoxy-D-glucose <=> ADP + H+ + 2-Deoxy-D-glucose 6-phosphate (rxn54892)